MNXR206596: reaction in the MetaNetX namespace

Reaction: (5Z,8Z,11Z,14Z)-eicosatetraenoyl-CoA + O2 = 2-trans-cis,cis,cis,cis-4,8,11,14-eicosapentaenoyl-CoA + H2O2
Mass and charge balanced.
Compounds:
- (5Z,8Z,11Z,14Z)-eicosatetraenoyl-CoA (MNXM1104493; chebi:57368), C41H62N7O17P3S, charge -4, SMILES CCCCC/C=C\C/C=C\C/C=C\C/C=C\CCCC(=O)SCCNC(=O)CCNC(=O)[C@H](O)C(C)(C)COP(=O)([O-])OP(=O)([O-])OC[C@H]1O[C@@H](N2C=NC3=C2N=CN=C3N)[C@H](O)[C@@H]1OP(=O)([O-])[O-]
- O2 (MNXM735438; chebi:15379), O2, charge 0, SMILES O=O
- 2-trans-cis,cis,cis,cis-4,8,11,14-eicosapentaenoyl-CoA (MNXM1560340; vmhM:CE4795), C41H60N7O17P3S, charge -4, SMILES CCCCC/C=C/C/C=C/C/C=C/CC/C=C/C=C/C(=O)SCCN=C([O-])CCN=C([O-])[C@@H](O)C(C)(C)COP(=O)(O)OP(=O)(O)OC[C@@H]1O[C@H](N2C=NC3=C(N)N=CN=C32)[C@@H](O)[C@H]1OP(=O)([O-])[O-]
- H2O2 (MNXM732620; chebi:16240), H2O2, charge 0, SMILES [H]OO[H]

The same reaction in each source database:
- VMH RE2985M: O2 + arachidonoyl-CoA(4-) => Hydrogen peroxide + 2-trans-cis,cis,cis,cis-4,8,11,14-eicosapentaenoyl-CoA
- VMH RE2985X: O2 + arachidonoyl-CoA(4-) => Hydrogen peroxide + 2-trans-cis,cis,cis,cis-4,8,11,14-eicosapentaenoyl-CoA
